Egm, Enigma (Drosophila melanogaster)
=====================================

Lipid-related gene in the LIPID MAPS Proteome Database (LMP008923). Gene ID 36242. UniProt Q5U117.

Synonyms: Acyl CoA DH; CG9006; Dmel\CG9006; egm; l(2)k14708
Map Location: 48A3-48A3
GO function: flavin adenine dinucleotide binding (IEA); long-chain-acyl-CoA dehydrogenase activity (IEA)
GO process: compound eye morphogenesis (IGI); fatty acid beta-oxidation (IMP); lipid homeostasis (IMP); multicellular organism reproduction (IEP); negative regulation of cellular response to oxidative stress (IMP); response to endoplasmic reticulum stress (IMP)
GO component: extracellular space (IDA); mitochondrion (IDA)
Domains: Acyl-CoA dehydrogenase/oxidase C-terminal; Acyl-CoA dehydrogenase/oxidase, N-terminal; Acyl-CoA dehydrogenase/oxidase, N-terminal and middle domain; Acyl-CoA oxidase/dehydrogenase, central domain